Organism: Homo sapiens
Source: miRTarBase
Content: experimentally tested microRNA to target interactions; genes are those of the organism named

Repressed targets with strong evidence (1):
- GRM4 (glutamate metabotropic receptor 4): Immunocytochemistry, qRT-PCR, /Western blot; PMID 24908571

Weak evidence from HITS-CLIP, PMID 19536157 (6):
- APOL6 (apolipoprotein L6)
- KBTBD11 (kelch repeat and BTB domain containing 11)
- KIAA1958 (KIAA1958)
- LDLRAD4 (low density lipoprotein receptor class A domain containing 4)
- WDR41 (WD repeat domain 41)
- ZBTB43 (zinc finger and BTB domain containing 43)

Weak evidence from HITS-CLIP, PMID 23313552 (2):
- CEMIP2 (cell migration inducing hyaluronidase 2)
- MEAF6 (MYST/Esa1 associated factor 6)

Weak evidence from HITS-CLIP, PMID 23824327 (17):
ADD3 ARPC2 BAG4 DNAJA1 ERVMER34-1 ETS1 NGDN NOL4 PAK5 RBBP4 RBM28 SIT1 SLC16A1 SVOP TET3 WNT9A ZNF786

Weak evidence from HITS-CLIP, PMID 27418678 (2):
MAGT1 PTPN2

Weak evidence from Microarray, PMID 22995316 (1):
- LAMP5 (lysosome associated membrane protein 5)

Weak evidence from PAR-CLIP, PMID 20371350 (5):
ZNF28, ZWINT, TMC5, ZDHHC18, CBS

Weak evidence from PAR-CLIP, PMID 21572407 (2):
- CSDE1 (cold shock domain containing E1)
- MARCHF9 (membrane associated ring-CH-type finger 9)

Weak evidence from PAR-CLIP, PMID 22012620 (6):
PRPF40A, TNFRSF10D, TMEM184B, BTBD1, SDR16C5, DPP8

Weak evidence from PAR-CLIP, PMID 22100165 (1):
- LINC02872 (long independently transcribed non-coding RNA 2872)

Weak evidence from PAR-CLIP, PMID 23446348 (4):
RNF11, PPIB, KLHL15, ACTG1

Weak evidence from PAR-CLIP, PMID 23592263 (7):
- SFMBT2 (Scm like with four mbt domains 2)
- BAZ2A (bromodomain adjacent to zinc finger domain 2A)
- RPUSD2 (RNA pseudouridine synthase domain containing 2)
- SYNJ2BP (synaptojanin 2 binding protein)
- CHAC1 (ChaC glutathione specific gamma-glutamylcyclotransferase 1)
- MRPS23 (mitochondrial ribosomal protein S23)
- CTNND1 (catenin delta 1)

Weak evidence from PAR-CLIP, PMID 24398324 (1):
TXNIP

Weak evidence from PAR-CLIP, PMID 26701625 (1):
- PIK3R1 (phosphoinositide-3-kinase regulatory subunit 1)

Weak evidence from PAR-CLIP, PMID 27292025 (2):
- PROSER3 (proline and serine rich 3)
- SPNS3 (SPNS lysolipid transporter 3, sphingosine-1-phosphate (putative))

microRNA: hsa-miR-1202
